# Phosphoglycerate kinase (gene PGK, UniProt A7GWT1, HMDBP13032)

Organism: Campylobacter curvus 525.92
EC: 2.7.2.3
Domains: PGK (PF00162)

## Pathways
Biosynthesis of amino acids (map01230); Biosynthesis of secondary metabolites (map01110); Carbon metabolism (map01200); glycolysis; Glycolysis / Gluconeogenesis (map00010); Microbial metabolism in diverse environments (map01120)

## Gene Ontology
Biological process: glycolysis
Cellular component: cytoplasm
Molecular function: phosphoglycerate kinase activity; ATP binding